Refsum Disease, Phytanoyl-CoA Hydroxylase Deficiency
Organism: Homo sapiens
Source: DisGeNet, disease

Members (2):
PEX7, PHYH